Reaction: inosine + NH4(+) = adenosine + H(+) + H2O
Mass and charge balanced.
Compounds:
- inosine (MNXM1103335; chebi:17596), C10H12N4O5, charge 0, SMILES OC[C@H]1O[C@@H](N2C=NC3=C2N=CN=C3O)[C@H](O)[C@@H]1O
- NH4(+) (MNXM729302; chebi:28938), H4N, charge 1, SMILES [H][N+]([H])([H])[H]
- adenosine (MNXM1105760; chebi:16335), C10H13N5O4, charge 0, SMILES NC1=NC=NC2=C1N=CN2[C@@H]1O[C@H](CO)[C@@H](O)[C@H]1O
- H(+) (MNXM1; mnx:PROTON), H, charge 1, SMILES [H+]
- H2O (WATER; mnx:WATER), H2O, charge 0, SMILES [H]O[H]

The same reaction in each source database:
- BiGG: Inosine + Ammonium = Adenosine + H+ + H2O H2O
- KEGG: Adenosine + H2O <=> Inosine + Ammonia
- MetaCyc: adenosine + H2O + H+ => inosine + ammonium
- Rhea: adenosine + H2O + H(+) = inosine + NH4(+)
- SABIO-RK: H2O + Adenosine = NH3 + Inosine
- ModelSEED: H2O + H+ + Adenosine = NH3 + Inosine
- VMH: Water + h + Adenosine => Ammonium + Inosine
- VMH: h + Water + Adenosine => Ammonium + Inosine

Names: Adenosine deaminase; Adenosine deaminase, extracellular; adenosine aminohydrolase; Adenosine aminohydrolase; R01560; adenosine deaminase; deoxyadenosine deaminase; ADA; rxn146_v; rxn146_g; rxn146_m; rxn146_r
EC numbers: 3.5.4.4 (adenosine deaminase)
Source identifiers: BiGG ADA, BiGG ADAe, KEGG R01560, MetaCyc ADENODEAMIN-RXN, Rhea 24408, SABIO-RK 134, ModelSEED rxn01137, ModelSEED rxn29985, ModelSEED rxn31888, ModelSEED rxn31938, ModelSEED rxn31940, ModelSEED rxn31942, VMH ADA, VMH ADAe
MetaNetX MNXR190575
